Regulated entity: PTRH2
Type: protein
Organism: Homo sapiens
Identifier: Q9Y3E5
Protein name: Peptidyl-tRNA hydrolase 2, mitochondrial

Curated causal relations that act on it:
1. PRKD1 (Serine/threonine-protein kinase D1) up-regulates PTRH2 by phosphorylation at Ser5 (sLVMEYLA), Ser87 (GKVAAQCsHAAVSAY).
  Evidence (PMID 18703509; Homo sapiens): Overexpression of constitutively active pkd or pkd activation by treatment with phorbol 12-myristate 13-acetate results in phosphorylation of two serine residues (ser5 and ser87) in a form of bit1 that is confined to the cytoplasm and concomitantly increases the apoptotic activity of cytoplasmic bit1